# MTMR6 (Phosphatidylinositol-3,5-bisphosphate 3-phosphatase MTMR6, Q9Y217), Homo sapiens

Lipid metabolism enzyme curated in SwissLipids (SLP:000001133). Curated reactions: 2.

1. 1,2-dioctanoyl-sn-glycero-3-phospho-1D-myo-inositol-3,5-bisphosphate + H2O => phosphate + 1,2-dioctanoyl-sn-glycero-3-phospho-1D-myo-inositol-5-phosphate (RHEA:45633)
2. H2O + 1,2-dioctanoyl-sn-glycero-3-phospho-1D-myo-inositol-3-phosphate => 1,2-dioctanoyl-sn-glycero-3-phospho-1D-myo-inositol + phosphate (RHEA:42329)